TPS1 (SGD:S000000330)
Organism: Saccharomyces cerevisiae S288C
Type: Gene Ontology causal activity model

Annotated activities:
- TPS1 has alpha,alpha-trehalose-phosphate synthase (UDP-forming) activity [PMID 9837904]
- TPS1 acts in carbohydrate metabolic process [PMID 1425702]
- TPS1 acts in cellular response to desiccation [PMID 25456447]
- TPS1 acts in trehalose biosynthetic process [PMID 1425702]
- TPS1 has trehalose-phosphatase activity [PMID 9837904]
Other statements:
- TPS1 (contributes to alpha,alpha-trehalose-phosphate synthase (UDP-forming) activity) [PMID 1425702]
- TPS1 (located in cytoplasm) [PMID 11914276]
- TPS1 (part of alpha,alpha-trehalose-phosphate synthase complex (UDP-forming)) [PMID 9837904]
- alpha,alpha-trehalose-phosphate synthase (UDP-forming) activity
- alpha,alpha-trehalose-phosphate synthase complex (UDP-forming)